RNF10: pathway-derived functional interactions
Reactome functional interaction network. Organism: Homo sapiens.

RNF10 is acted on by [expression control] TAL1.